Pathway: adenosylcobalamin biosynthesis
Organism: Listeria monocytogenes serotype 4a (strain HCC23)

Class: Cofactor biosynthesis

Member: Cobyric acid synthase, gene cobQ (LMHCC_1443), UniProt B8D9Y4
  Function: Catalyzes amidations at positions B, D, E, and G on adenosylcobyrinic A,C-diamide. NH(2) groups are provided by glutamine, and one molecule of ATP is hydrogenolyzed for each amidation.
  Evidence for the pathway: by sequence model

Sub-pathway: cob(II)yrinate a,c-diamide from sirohydrochlorin (anaerobic route)
Step 6 of 10: Cobalt-precorrin-5B C(1)-methyltransferase, gene cbiD (LMHCC_1457), UniProt B8DC39, EC 2.1.1.195
  Co-precorrin-5B + S-adenosyl-L-methionine = Co-precorrin-6A + S-adenosyl-L-homocysteine [RHEA:26285]
  Function: Catalyzes the methylation of C-1 in cobalt-precorrin-5B to form cobalt-precorrin-6A.
  Evidence for the pathway: by sequence model

Sub-pathway: adenosylcobalamin from cob(II)yrinate a,c-diamide
Step 7 of 7: Adenosylcobinamide-GDP ribazoletransferase, gene cobS (LMHCC_1503), UniProt B8DC84, EC 2.7.8.26
  alpha-ribazole + adenosylcob(III)inamide-GDP = adenosylcob(III)alamin + GMP + H(+) [RHEA:16049]
  alpha-ribazole 5'-phosphate + adenosylcob(III)inamide-GDP = adenosylcob(III)alamin 5'-phosphate + GMP + H(+) [RHEA:23560]
  Cofactors: Mg(2+)
  Location: Cell membrane; Multi-pass membrane protein
  Evidence for the pathway: by sequence model
